Thermodynamics of the reactions of 5 '-methylthioadenosine phosphorylase (EC 2.4.2.28), NIST TECRDB

5 '-methylthioadenosine(aq) + orthophosphate(aq) = adenine(aq) + 5-methylthio-D-ribose 1-phosphate(aq)
  86RAG/CAR Method: chromatography and radioactivity.
  - K' 0.0139, T 310.15 K, pH 7.4, rating B